TLR4 signaling pathway
Multiple Roles of Toll-Like Receptor 4 in Colorectal Cancer. Dhanusha Yesudhas, et al. Front Immunol. 2014;5:334. PMC4097957, F1

The TLR4 signaling pathway. TLR4 is activated by LPS, whereas CD14 and MD2 act as accessory proteins for LPS/TLR4 binding. Upon ligand binding, TLR4 dimerizes, and recruits downstream adaptor molecules such as MyD88/MAL and TRIF/TRAM to mount an inflammatory response. The activated MyD88/MAL then activates IRAK4, TRAF6, TAK1, and IKK complexes, while TRIF/TRAM signals through RIP1 to TRAF6/TAK1 and IKK. After this, both these pathways converge at NF-κB. The cytoplasmic NF-κB complex is maintained in the inactive state by IκB, which is in turn degraded by proteasomes, resulting in the translocation of NF-κB into the nucleus. Besides activating NF-κB, TAK1 also phosphorylates MAPKs to further reinforce the inflammatory response. The TRIF/TRAM pathway not only activates NF-κB but also triggers IRF3 to mount an antiviral response. Cumulatively, all these signaling pathways assist in eradicating infection as well as play an important role in sustaining the normal physiological functions in IECs.

Text mining of the figure suggests these Homo sapiens genes: TLR4, IRAK4, IRAK2, TLR3, TRAF6, TRAF3, TAB2, TAB3, TBK1, MKKS, IRF3, MAL, MYD88
